Reaction: compound 0039890 + Protein N-phosphohistidine = (E)-3-Chloro-phosphoenolpyruvate + Protein histidine
Not balanced or not checked.

The same reaction in each source database:
- SABIO-RK: Protein histidine + (E)-3-Chloro-phosphoenolpyruvate = Protein N-phosphohistidine + 3-Chloropyruvate

Names: phosphoenolpyruvate--protein phosphotransferase
EC numbers: 2.7.3.9 (phosphoenolpyruvate--protein phosphotransferase)
Source identifiers: SABIO-RK 7015
MetaNetX MNXR133128
